Pathway figure: Glucose deprivation (GD) affects c-MYC protein levels in a cell-type-dependent manner
Paper: Survive or die? c-MYC has the last word. S Wu, et al. Cell Death Dis. 2015 Dec;6(12):e2017. PMC4720899, F1
Possible Homo sapiens genes, matched automatically to the figure's text: MAPK1, PIK3R5, ADCY3, MAPK3, ADCY1, ADCY2, ADCY9, ADCY4, ADCY10, MYC, PIK3R6, PIK3R3, ADCY6, GLS, ADCY8, PIK3R4, PIK3CG, ADCY7, SIRT1, PIK3CA, PIK3CD, ADCY5, PIK3CB

Caption: Glucose deprivation (GD) affects c-MYC protein levels in a cell-type-dependent manner. GD dephosphorylates and then decreases c-MYC protein stability through PI3K signaling pathway and SIRT1 in HeLa cells. In MDA-MB-231 cells, c-MYC protein is protected by undetermined factors and is not affected by PI3K and SIRT1. Accumulation of c-MYC promotes glutamine metabolism through indirectly inducing glutaminase 1 (GLS1)
